Pathway figure: Heparan sulfate induces an apoptosis/necroptosis signal pathway
Paper: Heparan Sulfate Induces Necroptosis in Murine Cardiomyocytes: A Medical-In silico Approach Combining In vitro Experiments and Machine Learning. Elisabeth Zechendorf, et al. Front Immunol. 2018;9:393. PMC5869260, Figure 1
Possible Mus musculus genes, matched automatically to the figure's text: Gal, hs, T2

Caption: Heparan sulfate induces an apoptosis/necroptosis signal pathway. (A) HS fragments are cleaved by heparanase from a HS proteoglycan, which is localized on the plasma membrane of endothelial cells. (B) Structure of HS proteoglycan. (C) HS interacts with a pattern recognition receptor (i.e., toll-like receptor 4) localized on the cell surface of cardiomyocytes and activates a pro-apoptotic intrinsic pathway. The signaling cascade involves phosphorylation of ERK 1/2 resulting in the release of mitochondrial cytochrome C, which leads to cleavage and activation of caspase 3. In the next step of this pathway, PARP is cleaved and deactivated by activated caspase 3. Induction of TNF-α caused by HS inhibits the pro-apoptotic pathway and induces phosphorylation of RIP3 and necroptosis. These apoptosis and necroptosis signal pathways represent our Petri net model. White circles are places, and black rectangles are transitions. Unidirectional arcs indicate directed flows. Bidirectional arcs indicate read arcs, which influence transitions, but do not consume tokens. Modified from Martin et al., Sarrazin et al., and Maeda (–). HS, heparan sulfate; PARP, poly-(ADP-ribose) polymerase; ERK, extracellular signal-regulated kinase; RIP, receptor-interacting protein; TNF-α, tumor necrosis factor alpha; Ser, serine; Xyl, xylose; Gal, galactose; GlcNAc, N-acetylgalactosamine; IdoA, iduronic acid.
